# TOR1A
Organism: Homo sapiens

Complexes listed under this subunit:
TOR1A x25 [PDB; PDB:6oif]
TOR1A, TOR1AIP2 [PDB; PDB:5j1s, PDB:5j1t]
TorsinA-TorsinB complex: TOR1A, TOR1B [CORUM, Compleat; PMID 15147511]